Curated chemical-gene interactions, Comparative Toxicogenomics Database
Organism: Homo sapiens

The compound results in increased expression of protein:
- BECN1, LAMP2, PINK1, PRKN (PMID 27853101)

The compound results in increased activity of protein:
- NFE2L2, NR1I3 (PMID 30818834)

The compound results in increased phosphorylation of protein:
- DNM1L (PMID 27853101)

The compound results in decreased expression of mRNA:
- IDH3A (PMID 30818834)

The compound results in increased expression of protein alternative form:
- MAP1LC3B (PMID 27853101)

Interactions in context:
- the compound inhibits the reaction [Metribolone results in increased activity of AR protein] (PMID 30818834)
- MitoTEMPO inhibits the reaction [the compound results in increased phosphorylation of DNM1L protein] (PMID 27853101)
- the compound inhibits the reaction [Estradiol results in increased activity of ESR1 protein] (PMID 30818834)
- the compound inhibits the reaction [Estradiol results in increased activity of ESR2 protein] (PMID 30818834)
- the compound inhibits the reaction [PPARGC1A protein results in increased activity of ESRRA protein] (PMID 30818834)
- the compound inhibits the reaction [XCT790 results in decreased activity of ESRRA protein] (PMID 30818834)
- the compound inhibits the reaction [Chenodeoxycholic Acid results in increased activity of NR1H4 protein] (PMID 30818834)
- the compound inhibits the reaction [Promegestone results in increased activity of PGR protein] (PMID 30818834)
- MitoTEMPO inhibits the reaction [the compound results in increased expression of PINK1 protein] (PMID 27853101)
- MitoTEMPO inhibits the reaction [the compound results in increased expression of PRKN protein] (PMID 27853101)

Effects on cell and tissue processes:
- the compound affects ATP metabolic process, in Hep G2 Cells, Cytoplasm (PMID 34642769)
- [the compound affects ATP metabolic process] which results in decreased abundance of Adenosine Triphosphate, in Neurons, Cell Line, Transformed, Intracellular Space (PMID 33512557)
- [the compound affects ATP metabolic process] which results in decreased abundance of Adenosine Triphosphate, in Hep G2 Cells, Cytoplasm (PMID 34642769)
- the compound results in increased autophagosome assembly, in Skin, Keratinocytes, Cell Line (PMID 27853101)
- the compound results in increased autophagy of mitochondrion, in Skin, Keratinocytes, Cell Line (PMID 27853101)
- the compound results in increased cell death, in Skin, Keratinocytes, Cell Line (PMID 27853101)
- the compound results in decreased cell population proliferation, in Skin, Keratinocytes, Cell Line (PMID 27853101)
- the compound results in decreased cellular metabolic process, in Kidney, Cell Line, Transformed (PMID 32607615)
- the compound results in decreased cellular respiration, in Kidney, Cell Line, Transformed (PMID 32607615)
- the compound results in decreased cellular respiration, in Hep G2 Cells (PMID 32607615)
- the compound results in decreased cellular respiration, in Neurons, Cell Line, Transformed, Mitochondria (PMID 33512557)
- the compound results in increased cellular response to DNA damage stimulus, in Spleen, Lymphocytes, Cell Line (PMID 19591892)
- the compound results in increased cellular response to DNA damage stimulus, in HCT116 Cells (PMID 19591892)
- the compound results in increased glycolytic process, in Kidney, Cell Line, Transformed (PMID 32607615)
- the compound affects regulation of mitochondrial membrane potential, in Skin, Keratinocytes, Cell Line (PMID 27853101)

Compound: trifloxystrobin (MeSH C467051)
